Pathway figure: Forward single‐cell sequencing into clinical application: Understanding of ageing and rejuvenation from clinical observation to single‐cell solution
Paper: Forward single‐cell sequencing into clinical application: Understanding of ageing and rejuvenation from clinical observation to single‐cell solution. Furong Yan, et al. Clin Transl Med. 2022 May;12(5):e827. PMC9121316, F1
Possible Homo sapiens genes, matched automatically to the figure's text: TOX, CD4, CD38, MTOR

Caption: Single‐cell omics in ageing. Ageing is caused by interconnected molecular changes in a wide variety of cells in multiple organs. Single‐cell technology provides a map of human ageing which integrates multiple networks at different biological levels and suggests potential avenues for therapeutic intervention (A). Single‐cell technology can help identify multiple changes in ageing, including the metabolism (B), immune system (C) and signalling pathway changes (D). NK cells: natural killer cells; cDC1: conventional type 1 dendritic cell; ICAM1: intercellular adhesion molecule 1; ILC1s: group 1 innate lymphoid cells; ILC2s: group 2 innate lymphoid cells; PGC1α: peroxisome proliferator‐activated receptor‐γ coactivator‐1α; JNK: c‐Jun N‐terminal kinase; MEKK: mitogen‐activated protein kinase kinase kinase; ERK: extracellular regulated protein kinase; FOXO: Forkhead box O; IGF‐1R: type 1 insulin‐like growth factor receptor; AMPK: AMP‐activated protein kinase; mTOR, mammalian target of rapamycin; PI3K: phosphatidylinositol 3 kinase
